Ubiquitin E3 ligase (SKP1A, SKP2, CUL1, CKS1B, RBX1)

Organism: Homo sapiens

Subunits
Cyclin-dependent kinases regulatory subunit 1 (CKS1B, UniProt P61024). Binds to the catalytic subunit of the cyclin dependent kinases and is essential for their biological function.
Cullin-1 (CUL1, UniProt Q13616). Core component of multiple cullin-RING-based SCF (SKP1-CUL1-F-box protein) E3 ubiquitin-protein ligase complexes, which mediate the ubiquitination of proteins involved in cell cycle progression, signal transduction and transcription. In the SCF complex, serves as a rigid scaffold that organizes the SKP1-F-box protein and RBX1 subunits. May contribute to catalysis through positioning of the substrate and the ubiquitin-conjugating enzyme. The E3 ubiquitin-protein ligase activity of the complex is dependent on the neddylation of the cullin subunit and exchange of the substrate recognition component is mediated by TIP120A/CAND1. The functional specificity of the SCF complex depends on the F-box protein as substrate recognition component. SCF(BTRC) and SCF(FBXW11) direct ubiquitination of CTNNB1 and participate in Wnt signaling. SCF(FBXW11) directs ubiquitination of phosphorylated NFKBIA. SCF(BTRC) directs ubiquitination of NFKBIB, NFKBIE, ATF4, SMAD3, SMAD4, CDC25A, FBXO5 and probably NFKB2. SCF(SKP2) directs ubiquitination of phosphorylated CDKN1B/p27kip and is involved in regulation of G1/S transition. SCF(SKP2) directs ubiquitination of ORC1, CDT1, RBL2, ELF4, CDKN1A, RAG2, FOXO1A, and probably MYC and TAL1. SCF(FBXW7) directs ubiquitination of cyclin E, NOTCH1 released notch intracellular domain (NICD), and probably PSEN1. SCF(FBXW2) directs ubiquitination of GCM1. SCF(FBXO32) directs ubiquitination of MYOD1. SCF(FBXO7) directs ubiquitination of BIRC2 and DLGAP5. SCF(FBXO33) directs ubiquitination of YBX1. SCF(FBXO1) directs ubiquitination of BCL6 and DTL but does not seem to direct ubiquitination of TP53. SCF(BTRC) mediates the ubiquitination of NFKBIA at 'Lys-21' and 'Lys-22'; the degradation frees the associated NFKB1-RELA dimer to translocate into the nucleus and to activate transcription. SCF(CCNF) directs ubiquitination of CCP110. SCF(FBXL3) and SCF(FBXL21) direct ubiquitination of CRY1 and CRY2. SCF(FBXO9) direct ubiquitination of TTI1 and TELO2. SCF(FBXO10) directs ubiquitination of BCL2.
E3 ubiquitin-protein ligase RBX1 (RBX1, UniProt P62877), EC 6.3.2.-. E3 ubiquitin ligase component of multiple cullin-RING-based E3 ubiquitin-protein ligase complexes which mediate the ubiquitination and subsequent proteasomal degradation of target proteins, including proteins involved in cell cycle progression, signal transduction, transcription and transcription-coupled nucleotide excision repair. The functional specificity of the E3 ubiquitin-protein ligase complexes depends on the variable substrate recognition components. As a component of the CSA complex promotes the ubiquitination of ERCC6 resulting in proteasomal degradation. Through the RING-type zinc finger, seems to recruit the E2 ubiquitination enzyme, like CDC34, to the complex and brings it into close proximity to the substrate. Probably also stimulates CDC34 autoubiquitination. May be required for histone H3 and histone H4 ubiquitination in response to ultraviolet and for subsequent DNA repair. Promotes the neddylation of CUL1, CUL2, CUL4 and CUL4 via its interaction with UBE2M. Involved in the ubiquitination of KEAP1, ENC1 and KLHL41. In concert with ATF2 and CUL3, promotes degradation of KAT5 thereby attenuating its ability to acetylate and activate ATM.
S-phase kinase-associated protein 1 (SKP1, UniProt P63208). Essential component of the SCF (SKP1-CUL1-F-box protein) ubiquitin ligase complex, which mediates the ubiquitination of proteins involved in cell cycle progression, signal transduction and transcription. In the SCF complex, serves as an adapter that links the F-box protein to CUL1. The functional specificity of the SCF complex depends on the F-box protein as substrate recognition component. SCF(BTRC) and SCF(FBXW11) direct ubiquitination of CTNNB1 and participate in Wnt signaling. SCF(FBXW11) directs ubiquitination of phosphorylated NFKBIA. SCF(BTRC) directs ubiquitination of NFKBIB, NFKBIE, ATF4, SMAD3, SMAD4, CDC25A, FBXO5 and probably NFKB2. SCF(SKP2) directs ubiquitination of phosphorylated CDKN1B/p27kip and is involved in regulation of G1/S transition. SCF(SKP2) directs ubiquitination of ORC1, CDT1, RBL2, ELF4, CDKN1A, RAG2, FOXO1A, and probably MYC and TAL1. SCF(FBXW7) directs ubiquitination of cyclin E, NOTCH1 released notch intracellular domain (NICD), and probably PSEN1. SCF(FBXW2) directs ubiquitination of GCM1. SCF(FBXO32) directs ubiquitination of MYOD1. SCF(FBXO7) directs ubiquitination of BIRC2 and DLGAP5. SCF(FBXO33) directs ubiquitination of YBX1. SCF(FBXO11) directs ubiquitination of BCL6 and DTL but does not seem to direct ubiquitination of TP53. SCF(BTRC) mediates the ubiquitination of NFKBIA at 'Lys-21' and 'Lys-22'; the degradation frees the associated NFKB1-RELA dimer to translocate into the nucleus and to activate transcription. SCF(CCNF) directs ubiquitination of CCP110. SCF(FBXL3) and SCF(FBXL21) direct ubiquitination of CRY1 and CRY2. SCF(FBXO9) direct ubiquitination of TTI1 and TELO2. SCF(FBXO10) direct ubiquitination of BCL2.
S-phase kinase-associated protein 2 (SKP2, UniProt Q13309). Substrate recognition component of a SCF (SKP1-CUL1-F-box protein) E3 ubiquitin-protein ligase complex which mediates the ubiquitination and subsequent proteasomal degradation of target proteins involved in cell cycle progression, signal transduction and transcription. Specifically recognizes phosphorylated CDKN1B/p27kip and is involved in regulation of G1/S transition. Degradation of CDKN1B/p27kip also requires CKS1. Recognizes target proteins ORC1, CDT1, RBL2, KMT2A/MLL1, CDK9, RAG2, FOXO1, UBP43, and probably MYC, TOB1 and TAL1. Degradation of TAL1 also requires STUB1. Recognizes CDKN1A in association with CCNE1 or CCNE2 and CDK2. Promotes ubiquitination and destruction of CDH1 in a CK1-Dependent Manner, thereby regulating cell migration.